Organism: Homo sapiens
General function: Involved in ARF guanyl-nucleotide exchange factor activity
Specific function: Promotes guanine-nucleotide exchange on ARF5. Promotes the activation of ARF5 through replacement of GDP with GTP
Domains: Sec7 (PF01369)

Associated metabolites:
Guanosine triphosphate

Gene Ontology:
Component: cell part; intracellular
Function: arf guanyl-nucleotide exchange factor activity; small gtpase regulator activity; enzyme regulator activity; nucleoside-triphosphatase regulator activity; gtpase regulator activity
Process: regulation of arf protein signal transduction; regulation of ras protein signal transduction; regulation of small gtpase mediated signal transduction; regulation of signal transduction; regulation of cell communication; regulation of cellular process; regulation of biological process; biological regulation

References:
PMID 15489334, PMID 18669648, PMID 19690332, PMID 18691976, PMID 19369195, PMID 15302935, PMID 18088087, PMID 19413330, PMID 15164054, PMID 12168954, PMID 9039502, PMID 16565220, PMID 9828135

Protein: Golgi-specific brefeldin A-resistance guanine nucleotide exchange factor 1 (gene GBF1, UniProt Q92538, HMDBP08403, locus 10q24); also called BFA-resistant GEF 1